Inflammasome activation and cross-talk between endothelial cells (ECs) and macrophages (MØ) in atherogenesis
Endothelial Dysfunction: The Role of SREBP-Induced NLRP3 Inflammasome in Atherosclerosis. Zhen Chen, et al. Curr Opin Lipidol. ;25(5):339-349. PMC4339278, Figure 1

Inflammasome activation and cross-talk between endothelial cells (ECs) and macrophages (MØ) in atherogenesis. In monocytes/macrophages, the activation of NLRP inflammasome is initiated through the recognition of PAMPs and DAMPs by TLRs, CD36, or IL-1R, which activates NF-κB. NF-κB transactivates genes such as NLRP, pro-IL-1β, and SREBP in Signal 1 (i.e., the priming step of the inflammasome). Signal 2 (the activating step) stimulates the oligomerization of inflammasome components (e.g., NLRP, ASC, and pro-caspase-1), thus resulting in the auto-cleavage and activation of caspase-1. Active caspase-1 in turn cleaves pro-IL-1β/pro-IL-18 to the biologically active form of IL-1β/IL-18. Activation of SREBP in monocytes/macrophages also induces genes involved in lipogenesis such as HMG-CoA reductase (HMG-CoAR) and LDLR, which may contribute to the formation of foam cell. In ECs, NLRP3 inflammasome activation is also initiated through the recognition of PAMPs/DAMPs by TLRs-MyD88, CD36, RAGE, and IL-1R signaling pathways. The activated NF-κB pathway can increase the transcription of pro-IL-1β and likely induces SREBP, which in turn stimulates Signal 1 through transactivating NLRP3 and NOX2 genes, the latter of which generates a high level of ROS. ROS production can activate NF-κB to escalate Signal 1 and also induce the oligomerization of the NLRP3 inflammasome by initiating Signal 2. The resulting secretion of IL-1β, and possibly IL-18 in ECs, promotes the expression of chemoattractant and adhesion molecules (e.g., MCP-1, VCAM-1, ICAM-1, and E-selectin). The increased ROS resulting from SREBP2-NOX2 activation inhibits eNOS-derived NO, which can be an inflammasome inhibitor. Collectively, the activation of SREBP in ECs mediates the activation of innate immune response as well as the impaired NO bioavailability, thereby constituting endothelial dysfunction. These detrimental effects in ECs promote the recruitment and transmigration of monocytes. Reciprocally, the cytokines released by macrophages (e.g., IL-1β/18) aggravate the EC inflammasome. The depicted innate immune responses in macrophages and ECs provide a dynamic link between the “response-to-retention” and “response-to-injury” hypotheses. Dash lines are pathways remain to be experimentally validated.

Possible Homo sapiens genes, matched automatically to the figure's text: LDLR, CASP1, IL1B, CD36, VCAM1, ICAM1, NLRP3, MYD88
